FOXE3 (Homo sapiens): relations recorded in Comparative Toxicogenomics Database

FOXE3 is affected by Licochalcone B [PMID 33647349]; amosite asbestos [PMID 29626692]; benzo[a]pyrene [PMID 27901495]; bis(2-ethylhexyl) phthalate [PMID 31163220]; bisphenol F [PMID 31601247]; crocidolite asbestos [PMID 29626692]; fulvestrant [PMID 31601247]; valproic acid [PMID 23179753, 25192806, 25979313, 29154799].